Keratin 8/18 signaling pathway
Keratin as a Potential Prognostic Biomarker for Breast Cancer Progression: An Evidence-Synthesizing Narrative Review. Astrid Feinisa Khairani, et al. Breast Cancer (Dove Med Press). 2026;18(NA). PMC13012150, F6

Keratin 8/18 signaling pathway. The purple elements represent metastasis-related processes and blue indicates invasion

Candidate Homo sapiens genes, from OCR of the figure and alias matching: CDH1, ICAM1, EGFR, MTOR, PDK1, BAD
